EC 2.7.4.9: dTMP kinase (BRENDA) (part 5 of 6)
Reaction: ATP + dTMP = ADP + dTDP

Kumar, M.; Sharma, S.; Srinivasan, A.; Singh, T.P.; Kaur, P. Structure-based in-silico rational design of a selective peptide inhibitor for thymidine monophosphate kinase of Mycobacterium tuberculosis (2011), J. Mol. Model., 17, 1173-1182.
Organisms: Mycobacterium tuberculosis
Protein: tmk (P9WKE1)
Substrates and products: ATP + dTMP <=> ADP + dTDP
Inhibitors (-): 1-[2-ammonio-3-(4-hydroxyphenyl)propanoyl]-N-[1-(4-hydroxyphenyl)-3-oxoniopropan-2-yl]prolinamide; 1-[N-[2-ammonio-3-(1H-indol-3-yl)propanoyl]tyrosyl]pyrrolidine-2-carboxylate; 2-([1-[2-ammonio-3-(1H-indol-3-yl)propanoyl]prolyl]amino)-3-(1H-indol-3-yl)propanoate; 2-([1-[2-ammonio-3-(1H-indol-3-yl)propanoyl]prolyl]amino)-3-(4-methylphenyl)propanoate; 2-([1-[2-ammonio-3-(1H-indol-3-yl)propanoyl]prolyl]amino)-3-hydroxypropanoate; 2-([1-[2-ammonio-3-(1H-indol-3-yl)propanoyl]prolyl]amino)pentanedioate; 2-([1-[2-ammonio-3-(4-hydroxyphenyl)propanoyl]prolyl]amino)-3-(1H-indol-3-yl)propanoate; 2-([N-[2-ammonio-3-(1H-indol-3-yl)propanoyl]tyrosyl]amino)-3-(4-hydroxyphenyl)propanoate; 2-([N-[2-ammonio-3-(1H-indol-3-yl)propanoyl]tyrosyl]amino)-3-hydroxybutanoate; 2-([N-[2-ammonio-3-(1H-indol-3-yl)propanoyl]tyrosyl]amino)-3-hydroxypropanoate; 2-([N-[2-ammonio-3-(1H-indol-3-yl)propanoyl]tyrosyl]amino)-4-carboxybutanoate; 2-([N-[2-ammonio-3-(1H-indol-3-yl)propanoyl]tyrosyl]amino)butanedioate; 2-[([1-[2-ammonio-3-(1H-indol-3-yl)propanoyl]pyrrolidin-2-yl]methyl)amino]butanedioate; 2-[([1-[2-ammonio-3-(4-hydroxyphenyl)propanoyl]pyrrolidin-2-yl]acetyl)amino]-3-hydroxybutanoate; 2-[([1-[2-ammonio-3-(4-hydroxyphenyl)propanoyl]pyrrolidin-2-yl]acetyl)amino]-3-hydroxypropanoate; 3'-Deoxythymidine; 3-([1-[2-ammonio-3-(4-hydroxyphenyl)propanoyl]prolyl]amino)-4-oxoniobutanoate; 4-([1-[2-ammonio-3-(4-hydroxyphenyl)propanoyl]prolyl]amino)-5-oxoniopentanoate
Ki: 0.00043 mM for 2-[([1-[2-ammonio-3-(1H-indol-3-yl)propanoyl]pyrrolidin-2-yl]methyl)amino]butanedioate (pH and temperature not specified in the publication); 0.027 mM for 3'-Deoxythymidine (pH and temperature not specified in the publication)
Names used: thymidine monophosphate kinase; TMK

Kato, A.; Yasuda, Y.; Kitamura, Y.; Kandeel, M.; Kitade, Y. Carbocyclic thymidine derivatives efficiently inhibit Plasmodium falciparum thymidylate kinase (PfTMK) (2012), Parasitol. Int., 61, 501-503.
Organisms: Plasmodium falciparum
Substrates and products: ATP + dGMP -> ADP + dGDP; ATP + TMP -> ADP + TDP
Inhibitors (-): 1-[(1R,2R,3S,4R)-2,3-dihydroxy-4-(hydroxymethyl)cyclopentyl]-5-methylpyrimidine-2,4(1H,3H)-dione; 1-[(1R,2R,4R,5S)-4-(hydroxymethyl)-6-oxabicyclo[3.1.0]hex-2-yl]-5-methylpyrimidine-2,4(1H,3H)-dione; 1-[(1R,2S,3R,4R)-2,3-dihydroxy-4-(hydroxymethyl)cyclopentyl]-5-methylpyrimidine-2,4(1H,3H)-dione; 1-[(1R,3S,4R)-3-hydroxy-4-(hydroxymethyl)cyclopentyl]-5-methylpyrimidine-2,4(1H,3H)-dione; 1-[(1R,4S)-4-(hydroxymethyl)cyclopent-2-en-1-yl]-5-methylpyrimidine-2,4(1H,3H)-dione; 1-[(1S,3R)-3-(hydroxymethyl)cyclopentyl]-5-methylpyrimidine-2,4(1H,3H)-dione; [(1S,4R)-4-(5-methyl-2,4-dioxo-3,4-dihydropyrimidin-1(2H)-yl)cyclopent-2-en-1-yl]methyl acetate
Ki: 0.007 mM for 1-[(1R,4S)-4-(hydroxymethyl)cyclopent-2-en-1-yl]-5-methylpyrimidine-2,4(1H,3H)-dione (with dGMP as substrate, in Tris-HCl (50 mM, pH 7.2), phosphoenolpyruvate (0.5 mM), KCl (40 mM), MgCl2 (2 mM), at 30°C); 0.02 mM for 1-[(1R,4S)-4-(hydroxymethyl)cyclopent-2-en-1-yl]-5-methylpyrimidine-2,4(1H,3H)-dione (with TMP as substrate, in Tris-HCl (50 mM, pH 7.2), phosphoenolpyruvate (0.5 mM), KCl (40 mM), MgCl2 (2 mM), at 30°C); 0.036 mM for [(1S,4R)-4-(5-methyl-2,4-dioxo-3,4-dihydropyrimidin-1(2H)-yl)cyclopent-2-en-1-yl]methyl acetate (with dGMP as substrate, in Tris-HCl (50 mM, pH 7.2), phosphoenolpyruvate (0.5 mM), KCl (40 mM), MgCl2 (2 mM), at 30°C); 0.055 mM for 1-[(1R,2R,4R,5S)-4-(hydroxymethyl)-6-oxabicyclo[3.1.0]hex-2-yl]-5-methylpyrimidine-2,4(1H,3H)-dione (with dGMP as substrate, in Tris-HCl (50 mM, pH 7.2), phosphoenolpyruvate (0.5 mM), KCl (40 mM), MgCl2 (2 mM), at 30°C); 0.067 mM for 1-[(1R,2R,3S,4R)-2,3-dihydroxy-4-(hydroxymethyl)cyclopentyl]-5-methylpyrimidine-2,4(1H,3H)-dione (with dGMP as substrate, in Tris-HCl (50 mM, pH 7.2), phosphoenolpyruvate (0.5 mM), KCl (40 mM), MgCl2 (2 mM), at 30°C); 0.089 mM for 1-[(1S,3R)-3-(hydroxymethyl)cyclopentyl]-5-methylpyrimidine-2,4(1H,3H)-dione (with dGMP as substrate, in Tris-HCl (50 mM, pH 7.2), phosphoenolpyruvate (0.5 mM), KCl (40 mM), MgCl2 (2 mM), at 30°C); 0.103 mM for 1-[(1R,3S,4R)-3-hydroxy-4-(hydroxymethyl)cyclopentyl]-5-methylpyrimidine-2,4(1H,3H)-dione (with dGMP as substrate, in Tris-HCl (50 mM, pH 7.2), phosphoenolpyruvate (0.5 mM), KCl (40 mM), MgCl2 (2 mM), at 30°C); 0.206 mM for [(1S,4R)-4-(5-methyl-2,4-dioxo-3,4-dihydropyrimidin-1(2H)-yl)cyclopent-2-en-1-yl]methyl acetate (with TMP as substrate, in Tris-HCl (50 mM, pH 7.2), phosphoenolpyruvate (0.5 mM), KCl (40 mM), MgCl2 (2 mM), at 30°C); 0.208 mM for 1-[(1R,2R,4R,5S)-4-(hydroxymethyl)-6-oxabicyclo[3.1.0]hex-2-yl]-5-methylpyrimidine-2,4(1H,3H)-dione (with TMP as substrate, in Tris-HCl (50 mM, pH 7.2), phosphoenolpyruvate (0.5 mM), KCl (40 mM), MgCl2 (2 mM), at 30°C); 0.246 mM for 1-[(1S,3R)-3-(hydroxymethyl)cyclopentyl]-5-methylpyrimidine-2,4(1H,3H)-dione (with TMP as substrate, in Tris-HCl (50 mM, pH 7.2), phosphoenolpyruvate (0.5 mM), KCl (40 mM), MgCl2 (2 mM), at 30°C); 0.355 mM for 1-[(1R,3S,4R)-3-hydroxy-4-(hydroxymethyl)cyclopentyl]-5-methylpyrimidine-2,4(1H,3H)-dione (with TMP as substrate, in Tris-HCl (50 mM, pH 7.2), phosphoenolpyruvate (0.5 mM), KCl (40 mM), MgCl2 (2 mM), at 30°C); 1.54 mM for 1-[(1R,2S,3R,4R)-2,3-dihydroxy-4-(hydroxymethyl)cyclopentyl]-5-methylpyrimidine-2,4(1H,3H)-dione (with dGMP as substrate, in Tris-HCl (50 mM, pH 7.2), phosphoenolpyruvate (0.5 mM), KCl (40 mM), MgCl2 (2 mM), at 30°C); 2.5 mM for 1-[(1R,2R,3S,4R)-2,3-dihydroxy-4-(hydroxymethyl)cyclopentyl]-5-methylpyrimidine-2,4(1H,3H)-dione (with TMP as substrate, in Tris-HCl (50 mM, pH 7.2), phosphoenolpyruvate (0.5 mM), KCl (40 mM), MgCl2 (2 mM), at 30°C)
Subunits: x * 25000, SDS-PAGE
Molecular weight: 25000 Da (x * 25000, SDS-PAGE)
Names used: thymidylate kinase; TMK

Guevara-Hernandez, E.; Garcia-Orozco, K.D.; Sotelo-Mundo, R.R. Biochemical characterization of thymidine monophosphate kinase from white spot syndrome virus: a functional domain from the viral ORF454 (2012), Protein Pept. Lett., 19, 1220-1224.
Organisms: white spot syndrome virus
Substrates and products: ATP + dTMP -> ADP + dTDP
Metals and ions: Mg2+ (required for activity)
Subunits: dimer
Names used: thymidine monophosphate kinase; TMK

Chaudhary, S.K.; Jeyakanthan, J.; Sekar, K. Cloning, expression, purification, crystallization and preliminary X-ray crystallographic study of thymidylate kinase (TTHA1607) from Thermus thermophilus HB8 (2013), Acta Crystallogr. Sect. F, 69, 118-121.
Organisms: Thermus thermophilus, Thermus thermophilus HB8 / ATCC 27634 / DSM 579
Protein: tmk (Q5SHX3) [Thermus thermophilus, Thermus thermophilus HB8 / ATCC 27634 / DSM 579]
Subunits: x * 22000, calculated [Thermus thermophilus]
Molecular weight: 22000 Da [Thermus thermophilus]
Crystal structure: to 1.83 A resolution, orthorhombic space group P212121, with unit-cell parameters a = 39.50, b = 80.29, c = 122.55 A [Thermus thermophilus]
Cloning: expression in Escherichia coli [Thermus thermophilus]
Names used: TTHA1607 [Thermus thermophilus]

Doharey, P.K.; Suthar, M.K.; Verma, A.; Kumar, V.; Yadav, S.; Balaramnavar, V.M.; Rathaur, S.; Saxena, A.K.; Siddiqi, M.I.; Saxena, J.K. Molecular cloning and characterization of Brugia malayi thymidylate kinase (2014), Acta Trop., 133, 83-92.
Organisms: Wolbachia endosymbiont of Brugia malayi, Wolbachia endosymbiont of Brugia malayi TRS
Protein: tmk (Q5GTD5) [Wolbachia endosymbiont of Brugia malayi, Wolbachia endosymbiont of Brugia malayi TRS]
Substrates and products: ATP + dTMP -> ADP + dTDP [Wolbachia endosymbiont of Brugia malayi, Wolbachia endosymbiont of Brugia malayi TRS]; ATP + dUMP -> ADP + dUDP (product: 12% of the activity with dTMP) [Wolbachia endosymbiont of Brugia malayi, Wolbachia endosymbiont of Brugia malayi TRS]; dATP + dTMP -> dADP + dTDP (26.9% of the activity with ATP) [Wolbachia endosymbiont of Brugia malayi, Wolbachia endosymbiont of Brugia malayi TRS]; maximal activity is achieved at equimolar concentrations of ATP and Mg2+ [Wolbachia endosymbiont of Brugia malayi, Wolbachia endosymbiont of Brugia malayi TRS]
Metals and ions: Co2+ (may substitute for Mg2+) [Wolbachia endosymbiont of Brugia malayi]; Mg2+ (most favourable divalent cation) [Wolbachia endosymbiont of Brugia malayi]; Mn2+ (52% of the activtiy with Mg2+) [Wolbachia endosymbiont of Brugia malayi]; presence of a divalent cation is required. In presence of Ca2+, Cu2+, less than 10% of maximum activity, no activity with Zn2+ [Wolbachia endosymbiont of Brugia malayi]; Ni2+ (10% of the activity with Mg2+) [Wolbachia endosymbiont of Brugia malayi]
Inhibitors (-): 3'-azido-3'-deoxythymidine (specific inhibitory effect on the enzyme activity, and these effect is in good association with binding interactions and the scoring functions) [Wolbachia endosymbiont of Brugia malayi]; 5-bromo-2'-deoxyuridine (specific inhibitory effect on the enzyme activity, and these effect is in good association with binding interactions and the scoring functions) [Wolbachia endosymbiont of Brugia malayi]; 5-chloro-2'-deoxyuridine (specific inhibitory effect on the enzyme activity, and these effect is in good association with binding interactions and the scoring functions) [Wolbachia endosymbiont of Brugia malayi]; albendazole [Wolbachia endosymbiont of Brugia malayi]; ATP [Wolbachia endosymbiont of Brugia malayi]; diethylcarbamazine [Wolbachia endosymbiont of Brugia malayi]; dTDP (competitive with dTMP) [Wolbachia endosymbiont of Brugia malayi]; ivermectin [Wolbachia endosymbiont of Brugia malayi]; levamisole [Wolbachia endosymbiont of Brugia malayi]; suramin [Wolbachia endosymbiont of Brugia malayi]
Ki: 0.02 mM for 5-chloro-2'-deoxyuridine (pH 7.4, temperature not specified in the publication) [Wolbachia endosymbiont of Brugia malayi]; 0.024 mM for 3'-azido-3'-deoxythymidine (pH 7.4, temperature not specified in the publication) [Wolbachia endosymbiont of Brugia malayi]; 0.042 mM for 5-bromo-2'-deoxyuridine (pH 7.4, temperature not specified in the publication) [Wolbachia endosymbiont of Brugia malayi]; 0.21 mM for ATP (pH 7.4, temperature not specified in the publication) [Wolbachia endosymbiont of Brugia malayi]; 0.23 mM for dTDP (pH 7.4, temperature not specified in the publication) [Wolbachia endosymbiont of Brugia malayi]
IC50: 0.018 mM for suramin (pH 7.4, temperature not specified in the publication) [Wolbachia endosymbiont of Brugia malayi]; 0.14 mM for albendazole (pH 7.4, temperature not specified in the publication) [Wolbachia endosymbiont of Brugia malayi]; 0.15 mM for ivermectin (pH 7.4, temperature not specified in the publication) [Wolbachia endosymbiont of Brugia malayi]; 0.75 mM for diethylcarbamazine (pH 7.4, temperature not specified in the publication) [Wolbachia endosymbiont of Brugia malayi]; 1.2 mM for levamisole (pH 7.4, temperature not specified in the publication) [Wolbachia endosymbiont of Brugia malayi]
KM: 0.017 mM for dTMP (pH 7.4, temperature not specified in the publication) [Wolbachia endosymbiont of Brugia malayi]; 0.066 mM for ATP (pH 7.4, temperature not specified in the publication) [Wolbachia endosymbiont of Brugia malayi]
kcat: 38.1 s-1 for ATP (pH 7.4, temperature not specified in the publication) [Wolbachia endosymbiont of Brugia malayi]
kcat/KM: 577 mM-1 s-1 for ATP (pH 7.4, temperature not specified in the publication) [Wolbachia endosymbiont of Brugia malayi]; 2240 mM-1 s-1 for dTMP (pH 7.4, temperature not specified in the publication) [Wolbachia endosymbiont of Brugia malayi]
Subunits: dimer (2 * 24000, SDS-PAGE) [Wolbachia endosymbiont of Brugia malayi]
Molecular weight: 24000 Da (2 * 24000, SDS-PAGE) [Wolbachia endosymbiont of Brugia malayi]; 52000 Da (gel filtration) [Wolbachia endosymbiont of Brugia malayi]
pH optimum: 7.4 [Wolbachia endosymbiont of Brugia malayi]
pH range: 7-8 (marked loss of activity above or below) [Wolbachia endosymbiont of Brugia malayi]
Temperature optimum: 37 °C [Wolbachia endosymbiont of Brugia malayi]
Temperature range: 45 °C (30% residual activity) [Wolbachia endosymbiont of Brugia malayi]
Thermal stability: 40 °C (stable below) [Wolbachia endosymbiont of Brugia malayi]
Cloning: expression in Escherichia coli [Wolbachia endosymbiont of Brugia malayi]
Names used: TMK [Wolbachia endosymbiont of Brugia malayi]

Singh, V.K.; Doharey, P.K.; Kumar, V.; Saxena, J.K.; Siddiqi, M.I.; Rathaur, S.; Narender, T. Synthesis, molecular docking and Brugia malayi thymidylate kinase (BmTMK) enzyme inhibition study of novel derivatives of [6]-shogaol (2015), Eur. J. Med. Chem., 93, 74-82.
Organisms: Wolbachia endosymbiont of Brugia malayi, Wolbachia endosymbiont of Brugia malayi TRS
Protein: tmk (Q5GTD5) [Wolbachia endosymbiont of Brugia malayi, Wolbachia endosymbiont of Brugia malayi TRS]
Substrates and products: ATP + dTMP -> ADP + dTDP [Wolbachia endosymbiont of Brugia malayi, Wolbachia endosymbiont of Brugia malayi TRS]
Inhibitors (-): (4E)-1-(4-hydroxy-3-methoxyphenyl)dec-4-en-3-one (i.e. [6]-shogaol, isolated from Zingiber officinale) [Wolbachia endosymbiont of Brugia malayi]; 1-(1-(4-hydroxy-3-methoxyphenyl)-3-oxodecan-5-yl)-5-methylpyrimidine-2,4-(1H,3H)-dione (i.e. shogaol with thymine head group) [Wolbachia endosymbiont of Brugia malayi]; 5-bromo-1-(1-(4-hydroxy-3-methoxyphenyl)-3-oxodecan-5-yl)-pyrimidine-2,4-(1H,3H)-dione (i.e. shogaol with bromouracil head group) [Wolbachia endosymbiont of Brugia malayi]
Ki: 0.0066 mM for 1-(1-(4-hydroxy-3-methoxyphenyl)-3-oxodecan-5-yl)-5-methylpyrimidine-2,4-(1H,3H)-dione (pH 7.4, temperature not specified in the publication) [Wolbachia endosymbiont of Brugia malayi]; 0.0083 mM for 5-bromo-1-(1-(4-hydroxy-3-methoxyphenyl)-3-oxodecan-5-yl)-pyrimidine-2,4-(1H,3H)-dione (pH 7.4, temperature not specified in the publication) [Wolbachia endosymbiont of Brugia malayi]; 0.0108 mM for (4E)-1-(4-hydroxy-3-methoxyphenyl)dec-4-en-3-one (pH 7.4, temperature not specified in the publication) [Wolbachia endosymbiont of Brugia malayi]
KM: 0.017 mM for dTMP (pH 7.4, temperature not specified in the publication) [Wolbachia endosymbiont of Brugia malayi]
Crystal structure: molecular docking studies using inhibitors (4E)-1-(4-hydroxy-3-methoxyphenyl)dec-4-en-3-one, 1-(1-(4-hydroxy-3-methoxyphenyl)-3-oxodecan-5-yl)-5-methylpyrimidine-2,4-(1H,3H)-dione, 5-bromo-1-(1-(4-hydroxy-3-methoxyphenyl)-3-oxodecan-5-yl)-pyrimidine-2,4-(1H,3H)-dione [Wolbachia endosymbiont of Brugia malayi]

Doharey, P.K.; Singh, S.K.; Verma, P.; Verma, A.; Rathaur, S.; Saxena, J.K. Insights into the structure-function relationship of Brugia malayi thymidylate kinase (BmTMK) (2016), Int. J. Biol. Macromol., 88, 565-571.
Organisms: Wolbachia endosymbiont of Brugia malayi, Wolbachia endosymbiont of Brugia malayi TRS
Protein: tmk (Q5GTD5) [Wolbachia endosymbiont of Brugia malayi, Wolbachia endosymbiont of Brugia malayi TRS]
Inhibitors (-): guanidine hydrochloride (guanidine hydrochloride-induced unfolding of thymidylate kinase is noncooperative and influences the functional properties of the enzyme much less than their Cm values. Complete inhibition at 0.4 M) [Wolbachia endosymbiont of Brugia malayi]; Urea (urea-induced unfolding of thymidylate kinase is noncooperative and influences the functional properties of the enzyme much less than their Cm values. Complete inhibition at 1.0 M) [Wolbachia endosymbiont of Brugia malayi]
IC50: 155 mM for guanidine hydrochloride (pH 7.4, 37°C) [Wolbachia endosymbiont of Brugia malayi]; 600 mM for Urea (pH 7.4, 37°C) [Wolbachia endosymbiont of Brugia malayi]
Subunits: the dimeric assembly of thymidylate kinase is an absolute requirement for enzymatic activity and any subtle change in dimeric conformation due to denaturation leads to loss of enzymatic activity [Wolbachia endosymbiont of Brugia malayi]
pH stability: 3-4 (about 100-70% loss of structure) [Wolbachia endosymbiont of Brugia malayi]; 5-8 (structurally and functionally stable) [Wolbachia endosymbiont of Brugia malayi]; 9-10 (about 30-40% loss of structure) [Wolbachia endosymbiont of Brugia malayi]
Renaturation: guanidine hydrochloride and urea-induced unfolding of thymidylate kinase is noncooperative and influences the functional properties of the enzyme much less than their Cm values. Thymidylate kinase is more prone to ionic perturbation [Wolbachia endosymbiont of Brugia malayi]

Guevara-Hernandez, E.; Arvizu-Flores, A.A.; Lugo-Sanchez, M.E.; Velazquez-Contreras, E.F.; Castillo-Yanez, F.J.; Brieba, L.G.; Sotelo-Mundo, R.R. A novel viral thymidylate kinase with dual kinase activity (2015), J. Bioenerg. Biomembr., 47, 431-440.
Organisms: white spot syndrome virus
Substrates and products: ATP + dTMP -> ADP + dTDP; sequential ordered bi-bi reaction mechanism. The enzyme additionally shows nucleoside-diphosphate kinase activity, reaction of EC 2.7.4.6, using dTDP as a substrate to produce dTTP
KM: 0.092 mM for ATP (pH 7.5, temperature not specified in the publication); 0.11 mM for dTMP (pH 7.5, temperature not specified in the publication)
kcat: 3.16 s-1 for ATP (pH 7.5, temperature not specified in the publication); 3.56 s-1 for dTMP (pH 7.5, temperature not specified in the publication)
kcat/KM: 32 mM-1 s-1 for dTMP (pH 7.5, temperature not specified in the publication); 34 mM-1 s-1 for ATP (pH 7.5, temperature not specified in the publication)
Names used: ORF454

Kawatkar, S.P.; Keating, T.A.; Olivier, N.B.; Breen, J.N.; Green, O.M.; Guler, S.Y.; Hentemann, M.F.; Loch, J.T.; McKenzie, A.R.; Newman, J.V.; Otterson, L.G.; Martinez-Botella, G. Antibacterial inhibitors of Gram-positive thymidylate kinase: structure-activity relationships and chiral preference of a new hydrophobic binding region (2014), J. Med. Chem., 57, 4584-4597.
Organisms: Staphylococcus aureus
Inhibitors (-): 2-(3-chlorophenoxy)-3-methoxy-4-[(1S)-1-[(3S)-3-(5-methyl-2,4-dioxo-3,4-dihydropyrimidin-1(2H)-yl)piperidin-1-yl]propyl]benzoic acid (2 g/ml MIC against methicillin-resistant Staphylococcus aureus. The compound exhibits a striking inverted chiral preference for binding relative to earlier compounds and also has improved physical properties and pharmacokinetics)
IC50: 0.000003 mM for 2-(3-chlorophenoxy)-3-methoxy-4-[(1S)-1-[(3S)-3-(5-methyl-2,4-dioxo-3,4-dihydropyrimidin-1(2H)-yl)piperidin-1-yl]propyl]benzoic acid (temperature not specified in the publication, pH not specified in the publication)

Naik, M.; Raichurkar, A.; Bandodkar, B.S.; Varun, B.V.; Bhat, S.; Kalkhambkar, R.; Murugan, K.; Menon, R.; Bhat, J.; Paul, B.; Iyer, H.; Hussein, S.; Tucker, J.A.; Vogtherr, M.; Embrey, K.J.; McMiken, H.; Prasad, S.; Gill, A.; Ugarkar, B.G.; Venkatraman, J.; Read, J.; Panda, M. Structure guided lead generation for M. tuberculosis thymidylate kinase (Mtb TMK): discovery of 3-cyanopyridone and 1,6-naphthyridin-2-one as potent inhibitors (2015), J. Med. Chem., 58, 753-766.
Organisms: Mycobacterium tuberculosis, Mycobacterium tuberculosis H37Rv
Protein: tmk (P9WKE1) [Mycobacterium tuberculosis, Mycobacterium tuberculosis H37Rv]
Inhibitors (-): 4-[3-cyano-2-oxo-7-(1H-pyrazol-4-yl)-5,6-dihydro-1H-benzo[h]quinolin-4-yl]benzoic acid (compound shows showed cellular activity against Mycobacterium tuberculosis) [Mycobacterium tuberculosis]; 4-[3-cyano-6-(3-methoxyphenyl)-2-oxo-1H-pyridin-4-yl]benzoic acid (compound shows showed cellular activity against Mycobacterium tuberculosis, MIC value above 32 microg/ml) [Mycobacterium tuberculosis]
IC50: 0.000002 mM for 4-[3-cyano-2-oxo-7-(1H-pyrazol-4-yl)-5,6-dihydro-1H-benzo[h]quinolin-4-yl]benzoic acid (pH 7.5, 37°C) [Mycobacterium tuberculosis]; 0.00042 mM for 4-[3-cyano-6-(3-methoxyphenyl)-2-oxo-1H-pyridin-4-yl]benzoic acid (pH 7.5, 37°C) [Mycobacterium tuberculosis]
Crystal structure: in comlplex with inhibitors 4-[3-cyano-6-(3-methoxyphenyl)-2-oxo-1H-pyridin-4-yl]benzoic acid, 4-[3-cyano-2-oxo-7-(1H-pyrazol-4-yl)-5,6-dihydro-1H-benzo[h]quinolin-4-yl]benzoic acid [Mycobacterium tuberculosis]

Noguchi, Y.; Yasuda, Y.; Tashiro, M.; Kataoka, T.; Kitamura, Y.; Kandeel, M.; Kitade, Y. Synthesis of carbocyclic pyrimidine nucleosides and their inhibitory activities against Plasmodium falciparum thymidylate kinase (2013), Parasitol. Int., 62, 368-371.
Organisms: Plasmodium falciparum
Inhibitors (-): 1-[(1'R,4'S)-4'-((S)-2-fluoro-1-hydroxyethyl)cyclopent-2'-enyl]-1H-thymine
Ki: 0.014 mM for 1-[(1'R,4'S)-4'-((S)-2-fluoro-1-hydroxyethyl)cyclopent-2'-enyl]-1H-thymine (substrate TMP, pH 7.2, 30°C); 0.02 mM for 1-[(1'R,4'S)-4'-((S)-2-fluoro-1-hydroxyethyl)cyclopent-2'-enyl]-1H-thymine (substrate dGMP, pH 7.2, 30°C)

Sato, T.; Neschadim, A.; Lavie, A.; Yanagisawa, T.; Medin, J.A. The engineered thymidylate kinase (TMPK)/AZT enzyme-prodrug axis offers efficient bystander cell killing for suicide gene therapy of cancer (2013), PLoS ONE, 8, e78711.
Organisms: Homo sapiens
Source tissue: HEK-293T cell; PC-3 cell
Application: medicine (bystander cell killing contributes to tumor regression in a xenograft model relying on the delivery of expression of the thymidylate kinase suicide gene into tumors via direct intratumoral injection of recombinant therapeutic lentivirus. The thymidylate kinase/azidothymidine enzyme-prodrug axis can be effectively utilized in suicide gene therapy of solid tumors)

Keita, M.; Kumar, A.; Dali, B.; Megnassan, E.; Siddiqi, M.; Frecer, V.; Miertus, S. Quantitative structure-activity relationships and design of thymine-like inhibitors of thymidine monophosphate kinase of Mycobacterium tuberculosis with favourable pharmacokinetic profiles (2014), RSC Adv., 4, 55853-55866.
Organisms: Mycobacterium tuberculosis, Mycobacterium tuberculosis H37Rv
Protein: tmk (P9WKE1) [Mycobacterium tuberculosis, Mycobacterium tuberculosis H37Rv]
Inhibitors (-): 1-[(2E)-4-(5,6-dimethoxy-1-oxo-1,3-dihydro-2H-isoindol-2-yl)but-2-en-1-yl]-5-methylpyrimidine-2,4(1H,3H)-dione (inhibitor identified by 3D-QSAR pharmacophore generation) [Mycobacterium tuberculosis]; 1-[(2E)-4-[5,6-bis(hydroxymethyl)-2-oxobenzo[cd]indol-1(2H)-yl]but-2-en-1-yl]-5-methylpyrimidine-2,4(1H,3H)-dione (inhibitor identified by 3D-QSAR pharmacophore generation) [Mycobacterium tuberculosis]; 5-methoxy-2-[(2E)-4-(5-methyl-2,4-dioxo-3,4-dihydropyrimidin-1(2H)-yl)but-2-en-1-yl]-1H-isoindole-1,3(2H)-dione (inhibitor identified by 3D-QSAR pharmacophore generation) [Mycobacterium tuberculosis]
Ki: 0.000004 mM for 1-[(2E)-4-[5,6-bis(hydroxymethyl)-2-oxobenzo[cd]indol-1(2H)-yl]but-2-en-1-yl]-5-methylpyrimidine-2,4(1H,3H)-dione (predicted value, pH not specified in the publication, temperature not specified in the publication) [Mycobacterium tuberculosis]; 0.000004 mM for 5-methoxy-2-[(2E)-4-(5-methyl-2,4-dioxo-3,4-dihydropyrimidin-1(2H)-yl)but-2-en-1-yl]-1H-isoindole-1,3(2H)-dione (predicted value, pH not specified in the publication, temperature not specified in the publication) [Mycobacterium tuberculosis]; 0.000004 mM for 1-[(2E)-4-(5,6-dimethoxy-1-oxo-1,3-dihydro-2H-isoindol-2-yl)but-2-en-1-yl]-5-methylpyrimidine-2,4(1H,3H)-dione (predicted value, pH not specified in the publication, temperature not specified in the publication) [Mycobacterium tuberculosis]
Crystal structure: modeling of enzyme-inhibitor complexes and elaboration of a QSAR model resulting in a set of proposed inhibitors [Mycobacterium tuberculosis]

Fucci, I.J.; Sinha, K.; Rule, G.S. Stabilization of active site dynamics leads to increased activity with 3-azido-3-deoxythymidine monophosphate for F105Y mutant human thymidylate kinase (2020), ACS Omega, 5, 2355-2367 .
Organisms: Homo sapiens
Protein: DTYMK (P23919)
Substrates and products: ATP + 3'-azido-3'-deoxythymidine monophosphate -> ADP + 3'-azido-3'-deoxythymidine diphosphate; ATP + TMP -> ADP + TDP
KM: 0.0038 mM for 3'-azido-3'-deoxythymidine monophosphate (pH and temperature not specified in the publication, mutant enzyme F105Y); 0.0042 mM for TMP (pH and temperature not specified in the publication, mutant enzyme F105Y); 0.0063 mM for TMP (pH and temperature not specified in the publication, wild-type enzyme); 0.012 mM for 3'-azido-3'-deoxythymidine monophosphate (pH and temperature not specified in the publication, wild-type enzyme)
kcat: 0.012 s-1 for 3'-azido-3'-deoxythymidine monophosphate (pH and temperature not specified in the publication, wild-type enzyme); 0.17 s-1 for TMP (pH and temperature not specified in the publication, mutant enzyme F105Y); 0.25 s-1 for 3'-azido-3'-deoxythymidine monophosphate (pH and temperature not specified in the publication, mutant enzyme F105Y); 0.73 s-1 for TMP (pH and temperature not specified in the publication, wild-type enzyme)
Variants: F105Y (stabilization of active site dynamics leads to increased activity with 3-azido-3-deoxythymidine monophosphate for the mutant enzyme)
Crystal structure: crystallographic structures of the mutant F105Y enzyme in complex with either TMP or 3'-azido-3'-deoxythymidine monophosphate show that the mutation shifts the P-loop to a position that is similar to that found in the complex between Ap5dT and the wild-type enzyme
Names used: thymidylate kinase

Chaudhary, S.K.; Jeyakanthan, J.; Sekar, K. Structural and functional roles of dynamically correlated residues in thymidylate kinase (2018), Acta Crystallogr. Sect. D, 74, 341-354 .
Organisms: Thermus thermophilus, Thermus thermophilus ATCC 27634
Protein: tmk (Q5SHX3) [Thermus thermophilus, Thermus thermophilus ATCC 27634]
Natural substrates and products: ATP + dTMP -> ADP + dTDP [Thermus thermophilus, Thermus thermophilus ATCC 27634]
Metals and ions: Mg2+ (required) [Thermus thermophilus]
Function: physiological function (important enzyme in DNA synthesis) [Thermus thermophilus]
Variants: D90L (high similarity to the wild-type. Less than 10% of wild-type activity) [Thermus thermophilus]; K16M (high similarity to the wild-type. Less than 10% of wild-type activity) [Thermus thermophilus]; T18V (equivalent activity to wild-type enzyme, crystal structure of the mutant enzyme is very high similarity to the wild-type structure. Increase in thermal stability by 3.4°C) [Thermus thermophilus]; V158T (equivalent activity to wild-type enzyme, crystal structure of the mutant enzyme is very high similarity to the wild-type structure, thermal stability similar to that of wild-type enzyme) [Thermus thermophilus]; Y162F (equivalent activity to wild-type enzyme, crystal structure of the mutant enzyme is very high similarity to the wild-type structure) [Thermus thermophilus]; Y162F (significant decrease in thermal stability of 10 °C as compared with wild-type enzyme) [Thermus thermophilus]; Y92H (equivalent activity to wild-type enzyme, crystal structure of the mutant enzyme is very high similarity to the wild-type structure, significant decrease in thermal stability of 8.8 °C as compared with wild-type enzyme) [Thermus thermophilus]; Y99F (high similarity to the wild-type, activity is about 60% of the wild-type activity) [Thermus thermophilus]
Thermal stability: 89.2 °C (Tm-value of wild-type enzyme) [Thermus thermophilus]
Crystal structure: high-resolution X-ray crystal structures of thymidylate kinase in apo and ligand-bound states, structures of binary and ternary complexes of thymidylate kinase with its natural substrates ATP and ATP-TMP, respectively [Thermus thermophilus]

Sinha, K.; Rule, G.S. The structure of thymidylate kinase from Candida albicans reveals a unique structural element (2017), Biochemistry, 56, 4360-4370 .
Organisms: Candida albicans, Candida albicans ATCC MYA-2876
Protein: Q59TV7 [Candida albicans, Candida albicans ATCC MYA-2876]
Substrates and products: ATP + 3'-azido-3'-deoxythymidine monophosphate -> ADP + 3'-azido-3'-deoxythymidine diphosphate [Candida albicans, Candida albicans ATCC MYA-2876]; ATP + dGMP -> ADP + dGDP [Candida albicans, Candida albicans ATCC MYA-2876]; ATP + TMP -> ADP + TDP [Candida albicans, Candida albicans ATCC MYA-2876]
KM: 0.00107 mM for dGMP (pH 7.4, temperature not specified in the publication, NADH coupled assay) [Candida albicans]; 0.0045 mM for 3'-azido-3'-deoxythymidine monophosphate (pH 7.4, temperature not specified in the publication, NADH coupled assay) [Candida albicans]; 0.0062 mM for TMP (pH 7.4, temperature not specified in the publication, NADH coupled assay) [Candida albicans]
kcat: 0.006 s-1 for dGMP (pH 7.4, temperature not specified in the publication, NMR assay) [Candida albicans]; 0.008 s-1 for dGMP (pH 7.4, temperature not specified in the publication, NADH coupled assay) [Candida albicans]; 0.3 s-1 for 3'-azido-3'-deoxythymidine monophosphate (pH 7.4, temperature not specified in the publication, NADH coupled assay) [Candida albicans]; 0.5 s-1 for 3'-azido-3'-deoxythymidine monophosphate (pH 7.4, temperature not specified in the publication, NMR assay) [Candida albicans]; 6.9 s-1 for TMP (pH 7.4, temperature not specified in the publication, NADH coupled assay) [Candida albicans]; 8.7 s-1 for TMP (pH 7.4, temperature not specified in the publication, NMR assay) [Candida albicans]
Function: drug target (the enzyme is a potential drug target for antifungal drug discovery for a number of reasons. First, it shows several structural differences compared to its human counterpart. These include the Ca-loop, as well as significant shifts in the location of helices and strands. The structural differences can form potential binding sites for allosteric inhibitors. Second, the fact the CaTMPK can utilize dGMP as a substrate suggests that competitive inhibitors that resemble purine nucleosides may preferentially bind to CaTMPK versus the human enzyme) [Candida albicans]
Crystal structure: sitting drop vapour diffusion method, the structure of thymidylate kinase from Candida albicans, determined by X-ray crystallography, 2.45 A resolution [Candida albicans]
Cloning: expression in Escherichia coli [Candida albicans]

Chen, M.D.; Sinha, K.; Rule, G.S.; Ly, D.H. Interaction of alpha-thymidine inhibitors with thymidylate kinase from Plasmodium falciparum (2018), Biochemistry, 57, 2868-2875 .
Organisms: Plasmodium falciparum, Plasmodium falciparum isolate 3D7
Protein: TMK (Q8I4S1) [Plasmodium falciparum, Plasmodium falciparum isolate 3D7]
Substrates and products: ATP + dTMP -> ADP + dTDP [Plasmodium falciparum, Plasmodium falciparum isolate 3D7]
Inhibitors (-): 1-[2,5-dideoxy-5-[([4-[(2-fluorophenyl)methoxy]phenyl]carbamoyl)amino]-alpha-D-erythro-pentofuranosyl]-5-methylpyrimidine-2,4(1H,3H)-dione [Plasmodium falciparum]; 1-[2,5-dideoxy-5-[([4-[(2-methoxyphenyl)methoxy]phenyl]carbamoyl)amino]-alpha-D-erythro-pentofuranosyl]-5-methylpyrimidine-2,4(1H,3H)-dione [Plasmodium falciparum]; 1-[5-[([4-[(2-chlorophenyl)methoxy]phenyl]carbamoyl)amino]-2,5-dideoxy-alpha-D-erythro-pentofuranosyl]-5-methylpyrimidine-2,4(1H,3H)-dione [Plasmodium falciparum]; N-(5'-deoxy-alpha-thymidin-5'-yl)-N'-[4-(2-chlorobenzyloxy)phenyl]urea [Plasmodium falciparum]
Ki: 0.0205 mM for 1-[2,5-dideoxy-5-[([4-[(2-fluorophenyl)methoxy]phenyl]carbamoyl)amino]-alpha-D-erythro-pentofuranosyl]-5-methylpyrimidine-2,4(1H,3H)-dione (pH and temperature not specified in the publication) [Plasmodium falciparum]; 0.22 mM for 1-[2,5-dideoxy-5-[([4-[(2-methoxyphenyl)methoxy]phenyl]carbamoyl)amino]-alpha-D-erythro-pentofuranosyl]-5-methylpyrimidine-2,4(1H,3H)-dione (pH and temperature not specified in the publication) [Plasmodium falciparum]; 0.225 mM for 1-[5-[([4-[(2-chlorophenyl)methoxy]phenyl]carbamoyl)amino]-2,5-dideoxy-alpha-D-erythro-pentofuranosyl]-5-methylpyrimidine-2,4(1H,3H)-dione (pH and temperature not specified in the publication) [Plasmodium falciparum]
Function: physiological function (critical enzyme in the de novo biosynthesis pathway of pyrimidine nucleotides) [Plasmodium falciparum]
Variants: F74A (mutant enzyme has no enzymatic activity) [Plasmodium falciparum]
Cloning: expression in Escherichia coli [Plasmodium falciparum]
Names used: thymidylate kinase [Plasmodium falciparum]